TSPAN33: pathway-derived functional interactions
Reactome functional interaction network. Organism: Homo sapiens.

TSPAN33 acts on [catalysis] APP.
TSPAN33 is functionally linked, without direction, to [same complex, shared input] ADAM10.